The patient pathway and associated insight statements developed using FI(CODE)
Chronic Disease and Self-Injection: Ethnographic Investigations into the Patient Experience During Treatment. Michael Schiff, et al. Rheumatol Ther. 2017 Dec;4(2):445-463. PMC5696292, F1
